# ZNF710
Organism: Homo sapiens
Identifier: Q8N1W2
Protein name: Zinc finger protein 710

Regulation collected from pathway and interaction resources:
1. STAT6 (Signal transducer and activator of transcription 6) regulates transcription of ZNF710 [PAZAR; PMID 21828071]
2. Binding partners, no direction known: DYNLL1 [HINT, HuRI, IntAct; PMID 35271311, 32296183]

Intercellular roles and location: intracellular